Linaclotide (JAN/USAN)
KEGG drug D09355
Also called: Linzess (TN); Constella (TN)

Properties:
Formula: C59H79N15O21S6
Exact mass: 1525.3899
Mol weight: 1526.75
Type: Peptide
Sequence: Cys Cys Glu Tyr Cys Cys Asn Pro Ala Cys Thr Gly Cys Tyr (Disulfide bridge: 1-6, 2-10, 5-13)

Efficacy:
Peristaltic accelerator, Enterotoxin receptor agonist

Diseases:
Irritable bowel syndrome

Targets:
GUCY2C

Class:
Gastrointestinal agent
DG01770  Laxative

Classification:
Anatomical Therapeutic Chemical (ATC) classification > A ALIMENTARY TRACT AND METABOLISM > A06 DRUGS FOR CONSTIPATION > A06A DRUGS FOR CONSTIPATION > A06AX Other drugs for constipation > A06AX04 Linaclotide
USP drug classification > Gastrointestinal Agents > Anti-constipation Agents > Linaclotide
Therapeutic category of drugs in Japan > 2  Agents affecting individual organs > 23  Digestive organ agents > 239  Miscellaneous > 2399  Others
Drug groups > Gastrointestinal agent > DG01770  Laxative > DG00079  Linaclotide
Drug classes > Gastrointestinal agent > DG01770  Laxative
Target-based classification of drugs > Enzymes > Lyases (EC4) > Phosphorus-oxygen lyases > GUCY2C
New drug approvals in the USA [br08319.html] > New molecular entities and new therapeutic biological products
New drug approvals in Europe [br08329.html] > European public assessment reports (EPAR) authorised medicine
New drug approvals in Japan [br08318.html] > Drugs with new active ingredients
New drug approvals in the USA, Europe and Japan [br08328.html] > Approval dates by FDA, EMA and PMDA

Comment:
Treatment of irritabele bowel syndrome with constipation (IBS-C), chronic constipation and other gastrointestinal disorders
Therapeutic category: 2399
ATC code: A06AX04
Chemical structure group: DG00079
Product (DG00079): D09355<JP/US>

Cross-references:
CAS: 851199-59-2
PubChem: 96026035
LigandBox: D09355
